serinol biosynthesis (MetaCyc pathway)

2 reactions in ModelSEED biochemistry, ordered through shared intermediates.

1. L-Alanine + Glycerone-phosphate <=> Pyruvate + serinol phosphate
  RXN-11305.c, rxn21621; EC 2.6.1.-, 2.6.1.M7; dG'0 2.4 +/- 0.6 kcal/mol (eQuilibrator)
2. H2O + serinol phosphate => Phosphate + 2-amino-1,3-propanediol
  RXN-11306.c, rxn21622; EC 3.1.3.-; dG'0 -4.4 +/- 0.3 kcal/mol (eQuilibrator)

Classes: Amine and Polyamine Biosynthesis